Enzyme class EC 3.6.1.-: Hydrolases > Acting on acid anhydrides > In phosphorus-containing anhydrides

Members:

- EC 3.6.1.1: inorganic diphosphatase. diphosphate + H2O = 2 phosphate + H(+)
- EC 3.6.1.2: trimetaphosphatase. trimetaphosphate + H2O = triphosphate + 2 H(+)
- EC 3.6.1.3: Deleted entry
- EC 3.6.1.4: Transferred entry: 3.6.1.3 (Deleted entry)
- EC 3.6.1.5: apyrase. a ribonucleoside 5'-triphosphate + 2 H2O = a ribonucleoside 5'-phosphate + 2 phosphate + 2 H(+)
- EC 3.6.1.6: nucleoside diphosphate phosphatase. a ribonucleoside 5'-diphosphate + H2O = a ribonucleoside 5'-phosphate + phosphate + H(+)
- EC 3.6.1.7: acylphosphatase. an acyl phosphate + H2O = a carboxylate + phosphate + H(+)
- EC 3.6.1.8: ATP diphosphatase. ATP + H2O = AMP + diphosphate + H(+)
- EC 3.6.1.9: nucleotide diphosphatase. (1) a ribonucleoside 5'-triphosphate + H2O = a ribonucleoside 5'-phosphate + diphosphate + H(+). (2) a 2'-deoxyribonucleoside 5'-triphosphate + H2O = a 2'-deoxyribonucleoside 5'-phosphate + diphosphate + H(+)
- EC 3.6.1.10: endopolyphosphatase. [phosphate](n+1) + n H2O = (n+1) phosphate + n H(+)
- EC 3.6.1.11: exopolyphosphatase. [phosphate](n) + H2O = [phosphate](n-1) + phosphate + H(+)
- EC 3.6.1.12: dCTP diphosphatase. dCTP + H2O = dCMP + diphosphate + H(+)
- EC 3.6.1.13: ADP-ribose diphosphatase. ADP-D-ribose + H2O = D-ribose 5-phosphate + AMP + 2 H(+)
- EC 3.6.1.14: adenosine-tetraphosphatase. adenosine 5'-tetraphosphate + H2O = phosphate + ATP + H(+)
- EC 3.6.1.15: nucleoside-triphosphate phosphatase. a ribonucleoside 5'-triphosphate + H2O = a ribonucleoside 5'-diphosphate + phosphate + H(+)
- EC 3.6.1.16: CDP-glycerol diphosphatase. CDP-glycerol + H2O = sn-glycerol 3-phosphate + CMP + 2 H(+)
- EC 3.6.1.17: bis(5'-nucleosyl)-tetraphosphatase (asymmetrical). P(1),P(4)-bis(5'-guanosyl) tetraphosphate + H2O = GMP + GTP + 2 H(+)
- EC 3.6.1.18: FAD diphosphatase. FAD + H2O = FMN + AMP + 2 H(+)
- EC 3.6.1.19: Transferred entry: 3.6.1.9 (nucleotide diphosphatase)
- EC 3.6.1.20: 5'-acylphosphoadenosine hydrolase. a 5'-acylphosphoadenosine + H2O = a carboxylate + AMP + 2 H(+)
- EC 3.6.1.21: ADP-sugar diphosphatase. ADP-sugar + H2O = AMP + alpha-D-aldose 1-phosphate
- EC 3.6.1.22: NAD(+) diphosphatase. (1) NAD(+) + H2O = beta-nicotinamide D-ribonucleotide + AMP + 2 H(+). (2) NADH + H2O = reduced beta-nicotinamide D-ribonucleotide + AMP + 2 H(+)
- EC 3.6.1.23: dUTP diphosphatase. dUTP + H2O = dUMP + diphosphate + H(+)
- EC 3.6.1.24: nucleoside phosphoacylhydrolase. Hydrolyzes mixed phospho-anhydride bonds
- EC 3.6.1.25: triphosphatase. triphosphate + H2O = phosphate + diphosphate
- EC 3.6.1.26: CDP-diacylglycerol diphosphatase. a CDP-1,2-diacyl-sn-glycerol + H2O = a 1,2-diacyl-sn-glycero-3-phosphate + CMP + 2 H(+)
- EC 3.6.1.27: undecaprenyl-diphosphate phosphatase. di-trans,octa-cis-undecaprenyl diphosphate + H2O = di-trans,octa-cis-undecaprenyl phosphate + phosphate + H(+)
- EC 3.6.1.28: thiamine-triphosphatase. thiamine triphosphate + H2O = thiamine diphosphate + phosphate + H(+)
- EC 3.6.1.29: bis(5'-adenosyl)-triphosphatase. P(1),P(3)-bis(5'-adenosyl) triphosphate + H2O = AMP + ADP + 2 H(+)
- EC 3.6.1.30: Transferred entry: 3.6.1.59 (5'-(N(7)-methyl 5'-triphosphoguanosine)-[mRNA] diphosphatase) and 3.6.1.62 (5'-(N(7)-methylguanosine 5'-triphospho)-[mRNA] hydrolase)
- EC 3.6.1.31: phosphoribosyl-ATP diphosphatase. 1-(5-phospho-beta-D-ribosyl)-ATP + H2O = 1-(5-phospho-beta-D-ribosyl)-5'-AMP + diphosphate + H(+)
- EC 3.6.1.32: Transferred entry: 5.6.1.8 (myosin ATPase)
- EC 3.6.1.33: Transferred entry: 5.6.1.2 (dynein ATPase)
- EC 3.6.1.34: Transferred entry: 7.1.2.2 (H(+)-transporting two-sector ATPase)
- EC 3.6.1.35: Transferred entry: 7.1.2.1 (P-type H(+)-exporting transporter)
- EC 3.6.1.36: Transferred entry: 7.2.2.19 (H(+)/K(+)-exchanging ATPase)
- EC 3.6.1.37: Transferred entry: 7.2.2.13 (Na(+)/K(+)-exchanging ATPase)
- EC 3.6.1.38: Transferred entry: 3.6.3.8 (Transferred entry: 7.2.2.10)
- EC 3.6.1.39: thymidine-triphosphatase. dTTP + H2O = dTDP + phosphate + H(+)
- EC 3.6.1.40: guanosine-5'-triphosphate,3'-diphosphate diphosphatase. guanosine 3'-diphosphate 5'-triphosphate + H2O = guanosine 3',5'-bis(diphosphate) + phosphate + H(+)
- EC 3.6.1.41: bis(5'-nucleosyl)-tetraphosphatase (symmetrical). P(1),P(4)-bis(5'-adenosyl) tetraphosphate + H2O = 2 ADP + 2 H(+)
- EC 3.6.1.42: guanosine-diphosphatase. GDP + H2O = GMP + phosphate + H(+)
- EC 3.6.1.43: dolichyldiphosphatase. a di-trans,poly-cis-dolichyl diphosphate + H2O = a di-trans,poly-cis-dolichyl phosphate + phosphate + H(+)
- EC 3.6.1.44: oligosaccharide-diphosphodolichol diphosphatase. a di-trans,poly-cis-dolichyl diphosphooligosaccharide + H2O = an oligosaccharide-(1->4)-N-acetyl-beta-D-glucosamine-(1->4)-N-acetyl-alpha-D-glucosamine 1-phosphate + a di-trans,poly-cis-dolichyl phosphate + 2 H(+)
- EC 3.6.1.45: UDP-sugar diphosphatase. UDP-sugar + H2O = UMP + alpha-D-aldose 1-phosphate
- EC 3.6.1.46: Transferred entry: 3.6.5.1 (heterotrimeric G-protein GTPase)
- EC 3.6.1.47: Transferred entry: 3.6.5.2 (small monomeric GTPase)
- EC 3.6.1.48: Transferred entry: 3.6.5.3 (protein-synthesizing GTPase)
- EC 3.6.1.49: Transferred entry: 3.6.5.4 (signal-recognition-particle GTPase)
- EC 3.6.1.50: Transferred entry: 3.6.5.5 (dynamin GTPase)
- EC 3.6.1.51: Transferred entry: 3.6.5.6 (tubulin GTPase)
- EC 3.6.1.52: diphosphoinositol-polyphosphate diphosphatase. diphospho-myo-inositol polyphosphate + H2O = myo-inositol polyphosphate + phosphate
- EC 3.6.1.53: Mn(2+)-dependent ADP-ribose/CDP-alcohol diphosphatase. (1) CDP-choline + H2O = phosphocholine + CMP + 2 H(+). (2) ADP-D-ribose + H2O = D-ribose 5-phosphate + AMP + 2 H(+)
- EC 3.6.1.54: UDP-2,3-diacylglucosamine diphosphatase. a UDP-2-N,3-O-bis[(3R)-3-hydroxyacyl]-alpha-D-glucosamine + H2O = a lipid X + UMP + 2 H(+)
- EC 3.6.1.55: 8-oxo-dGTP diphosphatase. 8-oxo-dGTP + H2O = 8-oxo-dGMP + diphosphate + H(+)
- EC 3.6.1.56: 2-hydroxy-dATP diphosphatase. 2-oxo-dATP + H2O = 2-oxo-dAMP + diphosphate + H(+)
- EC 3.6.1.57: UDP-2,4-diacetamido-2,4,6-trideoxy-beta-L-altropyranose hydrolase. UDP-2,4-diacetamido-2,4,6-trideoxy-beta-L-altrose + H2O = 2,4-diacetamido-2,4,6-trideoxy-beta-L-altrose + UDP + H(+)
- EC 3.6.1.58: 8-oxo-dGDP phosphatase. (1) 8-oxo-dGDP + H2O = 8-oxo-dGMP + phosphate + H(+). (2) 8-oxo-GDP + H2O = 8-oxo-GMP + phosphate + H(+)
- EC 3.6.1.59: 5'-(N(7)-methyl 5'-triphosphoguanosine)-[mRNA] diphosphatase. a 5'-end (N(7)-methyl 5'-triphosphoguanosine)-ribonucleoside in mRNA + H2O = a 5'-end diphospho-ribonucleoside in mRNA + N(7)-methyl-GMP + 2 H(+)
- EC 3.6.1.60: diadenosine hexaphosphate hydrolase (AMP-forming). (1) P(1),P(6)-bis(5'-adenosyl) hexaphosphate + H2O = adenosine 5'-pentaphosphate + AMP + 2 H(+). (2) P(1),P(5)-bis(5'-adenosyl) pentaphosphate + H2O = adenosine 5'-tetraphosphate + AMP + 2 H(+)
- EC 3.6.1.61: diadenosine hexaphosphate hydrolase (ATP-forming). (1) P(1),P(6)-bis(5'-adenosyl) hexaphosphate + H2O = 2 ATP + 2 H(+). (2) P(1),P(5)-bis(5'-adenosyl) pentaphosphate + H2O = ADP + ATP + 2 H(+). (3) P(1),P(4)-bis(5'-adenosyl) tetraphosphate + H2O = AMP + ATP + 2 H(+)
- EC 3.6.1.62: 5'-(N(7)-methylguanosine 5'-triphospho)-[mRNA] hydrolase. a 5'-end (N(7)-methyl 5'-triphosphoguanosine)-ribonucleoside in mRNA + H2O = N(7)-methyl-GDP + a 5'-end phospho-ribonucleoside in mRNA + 2 H(+)
- EC 3.6.1.63: alpha-D-ribose 1-methylphosphonate 5-triphosphate diphosphatase. alpha-D-ribose 1-methylphosphonate 5-triphosphate + H2O = alpha-D-ribose 1-methylphosphonate 5-phosphate + diphosphate + H(+)
- EC 3.6.1.64: inosine diphosphate phosphatase. (1) IDP + H2O = IMP + phosphate + H(+). (2) dIDP + H2O = dIMP + phosphate + H(+)
- EC 3.6.1.65: (d)CTP diphosphatase. (1) CTP + H2O = CMP + diphosphate + H(+). (2) dCTP + H2O = dCMP + diphosphate + H(+)
- EC 3.6.1.66: XTP/dITP diphosphatase. (1) XTP + H2O = XMP + diphosphate + H(+). (2) dITP + H2O = dIMP + diphosphate + H(+). (3) ITP + H2O = IMP + diphosphate + H(+)
- EC 3.6.1.67: dihydroneopterin triphosphate diphosphatase. 7,8-dihydroneopterin 3'-triphosphate + H2O = 7,8-dihydroneopterin 3'-phosphate + diphosphate + H(+)
- EC 3.6.1.68: geranyl diphosphate phosphohydrolase. (2E)-geranyl diphosphate + H2O = (2E)-geranyl phosphate + phosphate + H(+)
- EC 3.6.1.69: 8-oxo-(d)GTP phosphatase. (1) 8-oxo-GTP + H2O = 8-oxo-GDP + phosphate + H(+). (2) 8-oxo-dGTP + H2O = 8-oxo-dGDP + phosphate + H(+)
- EC 3.6.1.70: guanosine-5'-diphospho-5'-[DNA] diphosphatase. a 5'-end guanosine-5'-diphospho-5'-(2'-deoxyribonucleoside)-DNA + H2O = a 5'-end 5'-phospho-2'-deoxyribonucleoside-DNA + GMP + 2 H(+)
- EC 3.6.1.71: adenosine-5'-diphospho-5'-[DNA] diphosphatase. (1) a 5'-end adenosine-5'-diphospho-5'-2'-deoxyribonucleoside-DNA + H2O = a 5'-end 5'-phospho-2'-deoxyribonucleoside-DNA + AMP + 2 H(+). (2) a 5'-end adenosine-5'-diphospho-5'-ribonucleoside-2'-deoxyribonucleotide-DNA + H2O = a 5'-end 5'-phospho-ribonucleoside-2'-deoxyribonucleotide-DNA + AMP + 2 H(+)
- EC 3.6.1.72: DNA-3'-diphospho-5'-guanosine diphosphatase. a 3'-end 2'-deoxyribonucleotide-3'-diphospho-5'-guanosine-DNA + H2O = a 3'-end 2'-deoxyribonucleotide 3'-phosphate-DNA + GMP + 2 H(+)
- EC 3.6.1.73: inosine/xanthosine triphosphatase. (1) ITP + H2O = IDP + phosphate + H(+). (2) XTP + H2O = XDP + phosphate + H(+)
- EC 3.6.1.74: mRNA 5'-phosphatase. a 5'-end triphospho-ribonucleoside in mRNA + H2O = a 5'-end diphospho-ribonucleoside in mRNA + phosphate + H(+)
- EC 3.6.1.75: diacylglycerol diphosphate phosphatase. a 1,2-diacyl-sn-glycerol 3-diphosphate + H2O = a 1,2-diacyl-sn-glycero-3-phosphate + phosphate + H(+)
- EC 3.6.1.76: prenyl-diphosphate phosphatase. (1) dimethylallyl diphosphate + H2O = dimethylallyl phosphate + phosphate + H(+). (2) isopentenyl diphosphate + H2O = isopentenyl phosphate + phosphate + H(+)
- EC 3.6.1.77: coenzyme A diphosphatase. CoA + H2O = (R)-4'-phosphopantetheine + adenosine 3',5'-bisphosphate + 2 H(+)
- EC 3.6.1.n1: Transferred entry: 3.1.1.96 (D-aminoacyl-tRNA deacylase)
- EC 3.6.1.n2: L-cysteinyl-tRNA(Pro). L-cysteinyl-tRNA(Pro) + H2O = tRNA(Pro) + L-cysteine + H(+)
- EC 3.6.1.n3: L-cysteinyl-tRNA(Cys) hydrolase. L-cysteinyl-tRNA(Cys) + H2O = tRNA(Cys) + L-cysteine + H(+)
- EC 3.6.1.n4: Transferred entry: 3.6.1.67 (dihydroneopterin triphosphate diphosphatase)
- EC 3.6.1.n5: Transferred entry: 3.6.1.54 (UDP-2,3-diacylglucosamine diphosphatase)
